Pathway figure: 10H-3,6-Diazaphenothiazine induces G2/M phase cell cycle arrest and caspase-dependent apoptosis and inhibits cell invasion of A2780 ovarian carcinoma cells through the regulation of NFKB and (BIRC6-XIAP) complexes
Paper: 10H-3,6-Diazaphenothiazine induces G2/M phase cell cycle arrest and caspase-dependent apoptosis and inhibits cell invasion of A2780 ovarian carcinoma cells through the regulation of NF-κB and (BIRC6-XIAP) complexes. Jianxin Zhang, et al. Drug Des Devel Ther. 2017;11:3045-3063. PMC5661483, F12
Candidate Homo sapiens genes, from OCR of the figure and alias matching: AKT1, TNF, BIRC3, BIRC2, FAS, BIRC5, GADD45A, IGF1R, TRADD, FADD, BAG1, BAX, BID, DIABLO, XIAP, BIRC6, CYCS, NAIP, DFFA
Candidate Mus musculus genes, from OCR of the figure and alias matching: Akt1, Tnf, Birc3, Fasl, Fas, Birc5, Gadd45a, Igf1r, Tradd, Fadd, Bag1, Bax, Bid, Diablo, Xiap, Birc6, Cycs, Dffa

Caption: Proposed apoptosis signaling pathways induced by PTZ in A2780 ovarian cancer cells, based on the findings in the RT2 Profiler PCR array (apoptosis pathway).Notes: Note that the compound induced both intrinsic (mitochondria-dependent) and extrinsic (cell death receptor-dependent) apoptosis pathways, with the generation of oxidative damage in the former pathway. The full list of genes and its respective description are referable at https://www.qiagen.com/us/shop/pcr/primer-sets/rt2-profiler-pcr-arrays/?catno=PAHS-012Z#geneglobe.Abbreviations: CDK, cyclin-dependent kinase; DFFA, DNA fragmentation factor subunit alpha; PTZ, 10H-3,6-diazaphenothiazine; ROS, reactive oxygen species; TNF, tumor necrosis factor; TNFR, TNF receptor; FADD, Fas-associated death domain; TRADD, TNF-associated death domain.
